MNXR122089: anthocyanin 5-(6'''-hydroxycinnamoyltransferase)

Reaction: (E)-4-coumaroyl-CoA + an anthocyanidin 3,5-di-O-beta-D-glucoside = CoA + an anthocyanidin 3-O-beta-D-glucoside 5-O-beta-D-(6-O-4-hydroxycinnamoylglucoside)
Mass and charge balanced.
EC numbers: 2.3.1.153 (anthocyanin 5-(6'''-hydroxycinnamoyltransferase))

The same reaction in each source database:
- MetaCyc RXN-7945: an anthocyanidin 3,5-di-O-beta-D-glucoside + (E)-4-coumaroyl-CoA = an anthocyanidin 3-O-beta-D-glucoside 5-O-beta-D-(6-O-4-hydroxycinnamoylglucoside) + coenzyme A
